A KEGG ortholog group

Functional classification:
  KEGG Orthology (KO) > Not Included in Pathway or Brite > Unclassified: metabolism > Enzymes with EC numbers
  Enzymes > 1. Oxidoreductases > 1.13  Acting on single donors with incorporation of molecular oxygen (oxygenases) > 1.13.11  With incorporation of two atoms of oxygen > 1.13.11.85  this ortholog

The ortholog described above: exo-cleaving rubber dioxygenase
KEGG ortholog K22690
Symbol: roxA
EC: 1.13.11.85

References:
  Braaz R et al. Heme-dependent rubber oxygenase RoxA of Xanthomonas sp. cleaves the carbon backbone of poly(cis-1,4-Isoprene) by a dioxygenase mechanism. Appl Environ Microbiol 71:2473-8 (2005) doi:10.1128/AEM.71.5.2473-2478.2005
  Birke J et al. Functional identification of rubber oxygenase (RoxA) in soil and marine myxobacteria. Appl Environ Microbiol 79:6391-9 (2013) doi:10.1128/AEM.02194-13
